Pulmonary Epithelial Toll-like Receptor 4 Activation leads to Lung Injury in Neonatal Necrotizing Enterocolitis
Pulmonary Epithelial Toll-like Receptor 4 Activation leads to Lung Injury in Neonatal Necrotizing Enterocolitis. Hongpeng Jia, et al. J Immunol. ;197(3):859-871. PMC4955761, F8

As described in the text, the curent data reveal that intestinal epithelial TLR4 activation leads to the development of NEC, and induces the release of high mobility group box-1 (HMGB1) from the intestinal epithelium, which then activates pulmonary epithelial TLR4. This leads to the induction of the neutrophil recruiting C-X-C motif chemokine-5 (CXCL5) and the influx of pro-inflammatory neutrophils to the lung, which causes the severe lung injury observed in patients and mice with NEC.

Text mining of the figure suggests these Homo sapiens genes: TLR4, HMGB1, CXCL5
Text mining of the figure suggests these Mus musculus genes: Tlr4, Hmgb1, Cxcl5
